A KEGG reference pathway (all organisms)

Interactions and regulation:
- Key: -> activation, -| inhibition, => induced expression, =| repressed expression, --- binding, -+- dissociation, ..> indirect effect, -/- lost interaction, ... state change.
- DLL -> NOTCH3
- NOTCH3 -> the complex of MAML + RBPSUH; the complex of NFKB1 + RELA
- the complex of NFKB1 + RELA => IFNG
- the complex of MAML + RBPSUH => TBX21
- IFNG -> IFNGR1/IFNGR2
- IFNGR1/IFNGR2 -> STAT1
- IFNGR1/IFNGR2 --- JAK1/JAK2
- STAT1 => TBX21; IFNG; IL12RB1/IL12RB2
- IL12A/IL12B -> IL12RB1/IL12RB2
- IL12RB1/IL12RB2 -> STAT4
- IL12RB1/IL12RB2 --- JAK2; TYK2
- STAT4 => TBX21; IFNG; IL12RB1/IL12RB2
- CD4 --- LCK
- LCK -> ZAP70
- ZAP70 -> LAT
- LAT -> PLCG1
- PLCG1 -> D-myo-Inositol 1,4,5-trisphosphate; Diacylglycerol
- Diacylglycerol -> PRKCQ
- PRKCQ -> IKBKA/IKBKB/IKBKG (indirect effect)
- IKBKA/IKBKB/IKBKG phosphorylates NFKBIB/NFKBIA/NFKBIE
- Calcium cation -> PPP3C/PPP3R
- PPP3C/PPP3R -> NFATC2/NFATC1/NFATC3 (dephosphorylation)
- NFATC2/NFATC1/NFATC3 => TBX21; IFNG; IL12RB1/IL12RB2; GATA3; IL2RA; IL4R; IL4; IL2; IL5; IL13
- MHC2 -> the complex of TRBV + TRAV + CD3Z
- the complex of TRBV + TRAV + CD3Z --- ZAP70
- ERK -> FOS (phosphorylation)
- FOS => TBX21; IFNG; IL12RB1/IL12RB2; GATA3; IL2RA; IL4R; IL4; IL2; IL5; IL13
- NFKB1/RELA -+- NFKBIB/NFKBIA/NFKBIE
- NFKB1/RELA => TBX21; IFNG; IL12RB1/IL12RB2; GATA3; IL2RA; IL4R; IL4; IL2; IL5; IL13
- IL2 -> IL2RA/IL2RB/IL2RG
- IL2RA/IL2RB/IL2RG -> STAT5A/STAT5B
- IL2RA/IL2RB/IL2RG --- JAK1/JAK3
- STAT5A/STAT5B => GATA3; IL2RA; IL4R; IL4; IL2
- P38 -> JUN (phosphorylation)
- JUN => TBX21; IFNG; IL12RB1/IL12RB2; GATA3; IL2RA; IL4R; IL4; IL2; IL5; IL13
- JNK -> JUN (phosphorylation)
- IL4 -> IL4R
- IL4R -> STAT6
- IL4R --- JAK1/JAK3
- STAT6 => GATA3; IL2RA; IL4R; IL4; IL2
- GATA3 => GATA3; IL2RA; IL4R; IL4; IL2; IL5; IL13; CMAF
- GATA3 -| TBX21
- GATA3 =| IL12RB1/IL12RB2
- TBX21 => IFNG; IL12RB1/IL12RB2
- TBX21 =| GATA3; IL4
- TBX21 --- RUNX3
- JAG1/JAG2 -> NOTCH1/NOTCH2
- NOTCH1/NOTCH2 -> the complex of MAML + RBPSUH
- the complex of MAML + RBPSUH => GATA3; IL4
- CMAF => IL2RA; IL4R; IL4

Orthologs on the map:
- phosphatidylinositol phospholipase C, gamma-1 (PLCG1, K01116) [EC 3.1.4.11]: human PLCG1
- nuclear factor NF-kappa-B p105 subunit (NFKB1, K02580): human NFKB1
- NF-kappa-B inhibitor beta (NFKBIB, K02581): human NFKBIB
- Notch 1 (NOTCH1, K02599): human NOTCH1, NOTCH2, NOTCH3, NOTCH4
- serine/threonine-protein phosphatase 2B catalytic subunit (PPP3C, CNA, K04348) [EC 3.1.3.16]: human PPP3CA, PPP3CB, PPP3CC; budding yeast CNA1, CMP2
- mitogen-activated protein kinase 1/3 (ERK, MAPK1_3, K04371) [EC 2.7.11.24]: human MAPK1, MAPK3; budding yeast FUS3, KSS1
- proto-oncogene protein c-fos (FOS, K04379): human FOS
- mitogen-activated protein kinase 8/9/10 (c-Jun N-terminal kinase) (JNK, K04440) [EC 2.7.11.24]: human MAPK8, MAPK9, MAPK10
- p38 MAP kinase (P38, K04441) [EC 2.7.11.24]: human MAPK14, MAPK11, MAPK13, MAPK12; budding yeast HOG1
- nuclear factor of activated T-cells, cytoplasmic 1 (NFATC1, NFAT2, K04446): human NFAT5, NFATC1, NFATC2, NFATC3, NFATC4
- Janus kinase 2 (JAK2, K04447) [EC 2.7.10.2]: human JAK2
- transcription factor AP-1 (JUN, K04448): human JUN
- inhibitor of nuclear factor kappa-B kinase subunit alpha (IKBKA, IKKA, K04467) [EC 2.7.11.10]: human CHUK
- interferon gamma (IFNG, K04687): human IFNG
- NF-kappa-B inhibitor alpha (NFKBIA, K04734): human NFKBIA
- transcription factor p65 (RELA, K04735): human RELA
- interleukin 12 receptor beta-1 (IL12RB1, CD212, K05063): human IL12RB1
- interleukin 12 receptor beta-2 (IL12RB2, K05064): human IL12RB2
- interleukin 2 receptor alpha (IL2RA, CD25, K05068): human IL2RA
- interleukin 2 receptor beta (IL2RB, CD122, K05069): human IL2RB
- interleukin 2 receptor gamma (IL2RG, CD132, K05070): human IL2RG
- interleukin 4 receptor (IL4R, CD124, K05071): human IL4R
- interferon gamma receptor 1 (IFNGR1, CD119, K05132): human IFNGR1
- interferon gamma receptor 2 (IFNGR2, K05133): human IFNGR2
- interleukin 12A (IL12A, K05406): human IL12A
- interleukin 12B (IL12B, K05425): human IL12B
- interleukin 5 (IL5, K05428): human IL5
- interleukin 2 (IL2, K05429): human IL2
- interleukin 4 (IL4, K05430): human IL4
- interleukin 13 (IL13, K05435): human IL13
- lymphocyte cell-specific protein tyrosine kinase (LCK, K05856) [EC 2.7.10.2]: human LCK
- NF-kappa-B inhibitor epsilon (NFKBIE, K05872): human NFKBIE
- delta (DLL, K06051): human DLL3, DLL1, DLL4
- jagged-1 (JAG1, CD339, K06052): human JAG1, JAG2
- recombining binding protein suppressor of hairless (RBPSUH, RBPJK, K06053): human RBPJL, RBPJ
- mastermind (MAML, K06061): human MAML3, MAML2, MAML1
- serine/threonine-protein phosphatase 2B regulatory subunit (PPP3R, CNB, K06268): human CHP1, PPP3R1, PPP3R2, CHP2; budding yeast CNB1
- T-cell surface glycoprotein CD3 delta chain (CD3D, K06450): human CD3D
- T-cell surface glycoprotein CD3 epsilon chain (CD3E, K06451): human CD3E
- T-cell surface glycoprotein CD3 gamma chain (CD3G, K06452): human CD3G
- CD3Z antigen, zeta polypeptide (CD3Z, CD247, K06453): human CD247
- T-cell surface glycoprotein CD4 (CD4, K06454): human CD4
- MHC class II antigen (MHC2, K06752): human 100507709, 100507714, 100509457, 101060835, HLA-DMA, HLA-DMB, HLA-DOA, HLA-DOB, HLA-DPA1, HLA-DPB1, HLA-DQA1, HLA-DQA2, HLA-DQB1, HLA-DQB2, HLA-DRA, HLA-DRB1, HLA-DRB3, HLA-DRB4, HLA-DRB5
- inhibitor of nuclear factor kappa-B kinase subunit beta (IKBKB, IKKB, K07209) [EC 2.7.11.10]: human IKBKB
- inhibitor of nuclear factor kappa-B kinase subunit gamma (IKBKG, IKKG, K07210): human IKBKG
- tyrosine-protein kinase ZAP-70 (ZAP70, K07360) [EC 2.7.10.2]: human ZAP70
- linker for activation of T cells family member 1 (LAT, K07362): human LAT
- transcription factor Maf (CMAF, MAF, K09035): human MAF
- runt-related transcription factor 3 (RUNX3, AML2, K09279): human RUNX3
- T-box protein 21 (TBX21, K10166): human TBX21
- T cell receptor alpha chain V region (TRAV, K10784)
- T-cell receptor beta chain V region (TRBV, K10785)
- Janus kinase 1 (JAK1, K11217) [EC 2.7.10.2]: human JAK1
- Janus kinase 3 (JAK3, K11218) [EC 2.7.10.2]: human JAK3
- non-receptor tyrosine-protein kinase TYK2 (TYK2, K11219) [EC 2.7.10.2]: human TYK2
- signal transducer and activator of transcription 1 (STAT1, K11220): human STAT1
- signal transducer and activator of transcription 4 (STAT4, K11222): human STAT4
- signal transducer and activator of transcription 5A (STAT5A, K11223): human STAT5A
- signal transducer and activator of transcription 5B (STAT5B, K11224): human STAT5B
- signal transducer and activator of transcription 6 (STAT6, K11225): human STAT6
- nuclear factor of activated T-cells, cytoplasmic 2 (NFATC2, NFAT1, K17332): human NFATC2
- nuclear factor of activated T-cells, cytoplasmic 3 (NFATC3, NFAT4, K17333): human NFATC3
- GATA-binding protein 3 (GATA3, K17895): human GATA3
- novel protein kinase C theta type (PRKCQ, K18052) [EC 2.7.11.13]: human PRKCQ
- Notch 2 (NOTCH2, K20994): human NOTCH2
- Notch 3 (NOTCH3, K20995): human NOTCH3
- jagged-2 (JAG2, K21635): human JAG2

Compounds:
- Calcium cation (C00076)
- Diacylglycerol (C00165)
- D-myo-Inositol 1,4,5-trisphosphate (C01245)

This pathway is Th1 and Th2 cell differentiation.
KEGG reference pathway map04658
Class: Organismal Systems > Immune system

Immunity to different classes of microorganisms is orchestrated by separate lineages of effector T helper (TH)-cells, which differentiate from naive CD4+ precursor cells in response to cues provided by antigen presenting cells (APC) and include T helper type 1 (Th1) and Th2. Th1 cells are characterized by the transcription factor T-bet and signal transducer and activator of transcription (STAT) 4, and the production of IFN-gamma. These cells stimulate strong cell-mediated immune responses, particularly against intracellular pathogens. On the other hand, transcription factors like GATA-3 and STAT6 drive the generation of Th2 cells that produce IL-4, IL-5 and IL-13 and are necessary for inducing the humoral response to combat parasitic helminths (type 2 immunity) and isotype switching to IgG1 and IgE. The balance between Th1/Th2 subsets determines the susceptibility to disease states, where the improper development of Th2 cells can lead to allergy, while an overactive Th1 response can lead to autoimmunity.

Related pathways:
- MAPK signaling pathway (map04010)
- Calcium signaling pathway (map04020)
- NF-kappa B signaling pathway (map04064)
- Notch signaling pathway (map04330)
- Cell adhesion molecule (CAM) interaction (map04514)
- JAK-STAT signaling pathway (map04630)
- T cell receptor signaling pathway (map04660)

Cross-references:
- GO: 0045063 0045064

References:
- Amsen D et al. How are T(H)1 and T(H)2 effector cells made? Curr Opin Immunol 21:153-60 (2009) doi:10.1016/j.coi.2009.03.010
- Knosp CA and Johnston JA. Regulation of CD4+ T-cell polarization by suppressor of cytokine signalling proteins. Immunology 135:101-11 (2012) doi:10.1111/j.1365-2567.2011.03520.x
- Dong C and Flavell RA. Control of T helper cell differentiation--in search of master genes. Sci STKE 2000:pe1 (2000) doi:10.1126/stke.2000.49.pe1
- O'Garra A and Arai N. The molecular basis of T helper 1 and T helper 2 cell differentiation. Trends Cell Biol 10:542-50 (2000) doi:10.1016/S0962-8924(00)01856-0
- Hong CC et al. Pretreatment levels of circulating Th1 and Th2 cytokines, and their ratios, are associated with ER-negative and triple negative breast cancers. Breast Cancer Res Treat 139:477-88 (2013) doi:10.1007/s10549-013-2549-3
- Kolls JK. CD4(+) T-cell subsets and host defense in the lung. Immunol Rev 252:156-63 (2013) doi:10.1111/imr.12030
- Zhu J and Paul WE. Peripheral CD4+ T-cell differentiation regulated by networks of cytokines and transcription factors. Immunol Rev 238:247-62 (2010) doi:10.1111/j.1600-065X.2010.00951.x
- Wilson CB et al. Epigenetic control of T-helper-cell differentiation. Nat Rev Immunol 9:91-105 (2009) doi:10.1038/nri2487
- Callard RE and Yates AJ. Immunology and mathematics: crossing the divide. Immunology 115:21-33 (2005) doi:10.1111/j.1365-2567.2005.02142.x
- Lazarevic V et al. T-bet: a bridge between innate and adaptive immunity. Nat Rev Immunol 13:777-89 (2013) doi:10.1038/nri3536
- Weigmann B and Neurath MF. T-bet and mucosal Th1 responses in the gastrointestinal tract. Gut 51:301-3 (2002) doi:10.1136/gut.51.3.301
- Adamson AS et al. The Current STATus of lymphocyte signaling: new roles for old players. Curr Opin Immunol 21:161-6 (2009) doi:10.1016/j.coi.2009.03.013
- Zhu J. Transcriptional regulation of Th2 cell differentiation. Immunol Cell Biol 88:244-9 (2010) doi:10.1038/icb.2009.114
- Zhu J. T helper 2 (Th2) cell differentiation, type 2 innate lymphoid cell (ILC2) development and regulation of interleukin-4 (IL-4) and IL-13 production. Cytokine 75:14-24 (2015) doi:10.1016/j.cyto.2015.05.010
- Ho IC et al. GATA3 and the T-cell lineage: essential functions before and after T-helper-2-cell differentiation. Nat Rev Immunol 9:125-35 (2009) doi:10.1038/nri2476
- Amsen D et al. The different faces of Notch in T-helper-cell differentiation. Nat Rev Immunol 9:116-24 (2009) doi:10.1038/nri2488
- Pahan K and Mondal S. Crosstalk between Nitric Oxide and T helper cells. J Clin Cell Immunol 3:e109 (2012)
- Schmidt A et al. Molecular mechanisms of treg-mediated T cell suppression. Front Immunol 3:51 (2012) doi:10.3389/fimmu.2012.00051
- PubMed ids linked to this entry: 11121747, 11752608, 12171942, 15819694, 19151746, 19151747, 19165228, 19362457, 19375293, 20065998, 20969597, 22044277, 22566933, 23336087, 23405903, 23624818, 24113868, 26044597
